N-acetylglucosamine malate deacetylase 2
KEGG ortholog K22135
Symbol: bshB2
EC: 3.5.1.-

[Functional classification]
* KEGG Orthology (KO) > Not Included in Pathway or Brite > Unclassified: metabolism > Enzymes with EC numbers

[Genes in model organisms]
* Bacillus subtilis subsp. subtilis 168: yojG

[Cross-references]
* COG: COG2120

[References]
* Gaballa A et al. Biosynthesis and functions of bacillithiol, a major low-molecular-weight thiol in Bacilli. Proc Natl Acad Sci U S A 107:6482-6 (2010) doi:10.1073/pnas.1000928107
* Fang Z et al. Cross-functionalities of Bacillus deacetylases involved in bacillithiol biosynthesis and bacillithiol-S-conjugate detoxification pathways. Biochem J 454:239-47 (2013) doi:10.1042/BJ20130415
